Pathway figure: O-Linked Beta-N-acetylglucosamine (O-GlcNAc) Modification: A New Pathway to Decode Pathogenesis of Diabetic Retinopathy
Paper: O-Linked β-N-acetylglucosamine (O-GlcNAc) Modification: A New Pathway to Decode Pathogenesis of Diabetic Retinopathy. Zafer Gurel, et al. Clin Sci (Lond). 2018 Jan 31;132(2):185-198. PMC6016849, F1
Possible Homo sapiens genes, matched automatically to the figure's text: HK2, HK1, GPI, PGM3, UAP1, OGT, OGA
Possible Mus musculus genes, matched automatically to the figure's text: Hk2, Hk1, Pgm3, Uap1, Ogt, Oga

Caption: Hexosamine Biosynthetic Pathway (HBP) shares first two steps with glycolysis. Only 2–3% of Fructose-6-P enters to HBP, 97–98% to glycolysis. HBP requires glucose, glutamine, acetyl-CoA, and UTP. End-product of HBP, UDP-GlcNAc used by O-GlcNAc transferase (OGT). O-GlcNAc modification dynamically added to Ser/Thr residues by OGT and removed by O-GlcNAcase (OGA).
